BNI4 (SGD:S000005177)
Organism: Saccharomyces cerevisiae S288C
Type: Gene Ontology causal activity model

Annotated activities:
- BNI4 acts in chitin biosynthetic process [mutant phenotype: PMID 15470103]
- BNI4 acts in division septum assembly [mutant phenotype: PMID 15470103]
- BNI4 has protein binding; input GLC7 [physical interaction: PMID 12529424]
- BNI4 has protein binding; input SKT5 [physical interaction: PMID 9314530]
- BNI4 has protein binding; input CDC10 [physical interaction: PMID 9314530]
Other statements:
- BNI4 (located in cellular bud neck septin collar) [direct assay: PMID 15901837]
- BNI4 (located in cellular bud neck) [direct assay: PMID 15282802]
- BNI4 (located in incipient cellular bud site) [direct assay: PMID 15470103]
- BNI4 (located in septin ring) [direct assay: PMID 15901837]